D-ribono-1,4-lactone
Danio rerio, Comparative Toxicogenomics Database, MeSH C474981

Effects on cell and tissue processes:
- [[Cadmium co-treated with [Polypropylenes results in increased abundance of Microplastics]] affects metabolic process] which results in decreased abundance of D-ribono-1,4-lactone, in Intestines (PMID 39288879)
- [[Cadmium co-treated with [Polyvinyl Chloride results in increased abundance of Microplastics]] affects metabolic process] which results in decreased abundance of D-ribono-1,4-lactone, in Intestines (PMID 39288879)
- [[Polypropylenes results in increased abundance of Microplastics] which affects metabolic process] which results in decreased abundance of D-ribono-1,4-lactone, in Intestines (PMID 39288879)
- [[Polyvinyl Chloride results in increased abundance of Microplastics] which affects metabolic process] which results in decreased abundance of D-ribono-1,4-lactone, in Intestines (PMID 39288879)
